Organism: Prochlorococcus marinus (strain MIT 9312)

Sub-pathway: S-adenosyl-L-methionine from L-methionine
Step 1 of 1: S-adenosylmethionine synthase, gene metK (PMT9312_0317), UniProt Q31CL7, EC 2.5.1.6
  L-methionine + ATP + H2O = S-adenosyl-L-methionine + phosphate + diphosphate [RHEA:21080]
  Cofactors: Mg(2+), K(+)
  Location: Cytoplasm
  Evidence for the pathway: by sequence model

Pathway: S-adenosyl-L-methionine biosynthesis (amino-acid biosynthesis) in Prochlorococcus marinus (strain MIT 9312).
